Pathway figure: Cellular mechanisms involved in the development of retinopathy of prematurity (ROP)
Paper: Natural Products in the Treatment of Retinopathy of Prematurity: Exploring Therapeutic Potentials. Jong-Ik Heo, et al. Int J Mol Sci. 2024 Aug;25(15). PMC11313229, F1
Automatic matches of the figure's words to Homo sapiens gene names (unchecked): KNTC1, DECR1, CYBA, CYBB, DUOX1, DUOX2, NCF1, NCF2, NCF4, NOX1, NOX3, NOX4, NOX5, RAC1, AKT1, AKT2, AKT3, PIK3CA, PIK3CB, PIK3CD, PIK3CG, PIK3R3, PIK3R4, PIK3R5, PIK3R6, PIK3R1, PIK3R2, VEGFA, VEGFB, VEGFC, VEGFD, PGF, MMP2, IL1A, IL1B, MMP9, TNF

Caption: Cellular mechanisms involved in the development of retinopathy of prematurity (ROP). During hyperoxic conditions, phase 1, nitro-oxidative stress induces apoptosis in retinal capillary endothelial cells by disrupting the PI3K/Akt signaling pathway. During hypoxic conditions, phase 2, astrocytes and Müller glial cells secrete VEGF, while microglia secrete IL-1β, TNF-α, and metalloproteinases, promoting neovascularization by endothelial cells
